Bidkhori2012 - normal EGFR signalling (BioModels BIOMD0000000452) (part 1 of 2)

Organism: cellular organisms
Publication: PMID 23133538
Annotated as: GO:0007173

Bidkhori2012 - normal EGFR signalling
The paper describes and compares two models on EGFR signalling between normal and NSCLC cells. Moreover, it is shown that ERK (MAPK), STAT and Akt factor's activation pattern are different between normal and NSCLA models. This model corresponds to EGFR signalling in normal cells.
Created by The MathWorks, Inc. SimBiology tool, Version 3.3
This model is described in the article:
Modeling of tumor progression in NSCLC and intrinsic resistance to TKI in loss of PTEN expression.
Bidkhori G, Moeini A, Masoudi-Nejad A
PloS one [2012, 7(10):e48004]
Abstract:
EGFR signaling plays a very important role in NSCLC. It activates Ras/ERK, PI3K/Akt and STAT activation pathways. These are the main pathways for cell proliferation and survival. We have developed two mathematical models to relate to the different EGFR signaling in NSCLC and normal cells in the presence or absence of EGFR and PTEN mutations. The dynamics of downstream signaling pathways vary in the disease state and activation of some factors can be indicative of drug resistance. Our simulation denotes the effect of EGFR mutations and increased expression of certain factors in NSCLC EGFR signaling on each of the three pathways where levels of pERK, pSTAT and pAkt are increased. Over activation of ERK, Akt and STAT3 which are the main cell proliferation and survival factors act as promoting factors for tumor progression in NSCLC. In case of loss of PTEN, Akt activity level is considerably increased. Our simulation results show that in the presence of erlotinib, downstream factors i.e. pAkt, pSTAT3 and pERK are inhibited. However, in case of loss of PTEN expression in the presence of erlotinib, pAkt level would not decrease which demonstrates that these cells are resistant to erlotinib.

Compartments: unnamed (size 1) GO:0005623

Species
- EGF: symbol mwe2fff28d_182c_4a1c_9882_f17774c0958a; initial 0.0081967; UniProt P01133 EGF
- EGFR: symbol mw93907b2d_53db_4080_9e3f_3eb304441ab9; initial 0.3; UniProt P00533 EGFR
- EGF-EGFR: symbol mw7eacabf9_d68c_491a_aba2_ec0809a8ecc8; initial 0; UniProt P01133 EGF; UniProt P00533 EGFR
- EGF-EGFR2: symbol mwa8f2e7b2_0927_4ab4_a817_dddc43bb4fa3; initial 0; UniProt P00533 EGFR; UniProt P01133 EGF
- pEGF-EGFR2: symbol mwbfcf6773_1915_432c_b1d2_1f246094cc74; initial 0; UniProt P00533 EGFR; UniProt P01133 EGF
- cbl: symbol mw19122f7d_f92e_4dc0_922f_6b681db65b0b; initial 0.8; UniProt P22681 CBL
- Shc: symbol mw3c2e1b43_29ca_491a_93e9_c723a993d6fb; initial 1; UniProt P98077 SHC2
- pEGF-EGFR2-Shc: symbol mw5198d3c2_879c_4f0d_b4f8_cd40efe0b1cf; initial 0; UniProt P00533 EGFR; UniProt P01133 EGF; UniProt P98077 SHC2
- SHP: symbol mwe57c3282_5935_405c_8c0b_7fadb7a5de17; initial 0.1; UniProt Q15466 NR0B2
- pEGF-EGFR2-SHP2: symbol mw954e8fcb_ac0a_459d_8878_f19080208a17; initial 0; UniProt P00533 EGFR; UniProt P01133 EGF; UniProt Q15466 NR0B2
- pEGF-EGFR2-pShc: symbol mwa98802cb_c977_4fe0_9e67_5000904c2c36; initial 0; UniProt P00533 EGFR; UniProt P01133 EGF; UniProt P98077 SHC2
- pShc: symbol mwa0349407_8187_48fc_9e94_5698ccc4e06d; initial 0; UniProt P98077 SHC2
- pShc-SHP2: symbol mwf9999977_6f0e_4e35_9b73_75587f3448e9; initial 0; UniProt P98077 SHC2; UniProt Q15466 NR0B2
- Grb2: symbol mwf430a579_ecbf_48ba_80c2_06e455808f2a; initial 1; UniProt P62993 GRB2
- pEGF-EGFR2-pShc-Grb2: symbol mw504578d8_96c3_471f_8a7e_8c14e7535d3d; initial 0; UniProt P00533 EGFR; UniProt P01133 EGF; UniProt P98077 SHC2; UniProt P62993 GRB2
- pEGF-EGFR2-pShc-Grb2-SHP2: symbol mw45ab688a_6467_4a3e_a779_2118fa84d69e; initial 0; UniProt P00533 EGFR; UniProt P01133 EGF; UniProt P98077 SHC2; UniProt Q15466 NR0B2; UniProt P62993 GRB2
- SOS: symbol mw9dcaa655_a755_426e_a3fa_1ad7c3c45575; initial 0.3; UniProt Q07889 SOS1
- pEGF-EGFR2-pShc-Grb2-SOS: symbol mwfbda4e09_0cbb_49bc_ae69_f88b7a79ed21; initial 0; UniProt P00533 EGFR; UniProt P01133 EGF; UniProt P98077 SHC2; UniProt P62993 GRB2; UniProt Q07889 SOS1
- pEGF-EGFR2-pShc-Grb2-SOS-cbl: symbol mwb1bc2058_e6d8_4680_9e6c_d27bb366cde0; initial 0; UniProt P00533 EGFR; UniProt P01133 EGF; UniProt P98077 SHC2; UniProt P62993 GRB2; UniProt Q07889 SOS1; UniProt P22681 CBL
- Grb2-SOS: symbol mw1093b3af_1864_4ba3_a541_6009a9921282; initial 0; UniProt P62993 GRB2; UniProt Q07889 SOS1
- pEGF-EGFR2-Grb2: symbol mwd9462e5b_a272_4b66_ab66_fde9266b1a43; initial 0; UniProt P00533 EGFR; UniProt P01133 EGF; UniProt P62993 GRB2
- pEGF-EGFR2-Grb2-SHP2: symbol mw925b938a_fe73_4664_ba6f_e72e57780891; initial 0; UniProt P00533 EGFR; UniProt P01133 EGF; UniProt Q15466 NR0B2; UniProt P62993 GRB2
- pEGF-EGFR2-Grb2-SOS: symbol mwf8cc7834_bf4f_4ccd_8235_d0890badf0f6; initial 0; UniProt P00533 EGFR; UniProt P01133 EGF; UniProt P62993 GRB2; UniProt Q07889 SOS1
- pEGF-EGFR2-Grb2-SOS-cbl: symbol mw481cd12b_61ba_44e5_93bf_8b88c6c4a4e7; initial 0; UniProt P00533 EGFR; UniProt P01133 EGF; UniProt P62993 GRB2; UniProt Q07889 SOS1; UniProt P22681 CBL
- Ras-GDP: symbol mw8f5a7b5c_ca4c_4a4c_85b1_e5d640c426bf; initial 0.15; CHEBI:17552; UniProt P01112 HRAS
- pEGF-EGFR2-pShc-Grb2-SOS-Ras-GDP: symbol mwf40d6176_abfc_4a30_886f_83a19fcffc48; initial 0; CHEBI:17552; UniProt P00533 EGFR; UniProt P01133 EGF; UniProt P98077 SHC2; UniProt P62993 GRB2; UniProt Q07889 SOS1; UniProt P01112 HRAS
- Ras-GTP: symbol mwa54a9c38_c98b_45e5_8432_4119fb777e44; initial 0; CHEBI:15996; UniProt P01112 HRAS
- pEGF-EGFR2-Grb2-SOS-Ras-GDP: symbol mw28464aad_8013_4a23_ae09_a406954859a6; initial 0; CHEBI:17552; UniProt P00533 EGFR; UniProt P01133 EGF; UniProt P62993 GRB2; UniProt Q07889 SOS1; UniProt P01112 HRAS
- Ras-GAP: symbol mw7cff9a0e_094d_498e_bf7f_7b162c61d63a; initial 0.1; UniProt P01112 HRAS; UniProt P20936 RASA1
- Ras-GTP-Ras-GAP: symbol mwdf82303e_323f_4c51_a858_56a59233cd98; initial 0; CHEBI:15996; UniProt P01112 HRAS; UniProt P20936 RASA1
- pEGF-EGFR2-Ras-GAP: symbol mwd39388fd_4f85_4d1c_b2a3_37857c595a2d; initial 0; UniProt P00533 EGFR; UniProt P01133 EGF; UniProt P01112 HRAS; UniProt P20936 RASA1
- pEGF-EGFR2-Ras-GAP-Ras-GTP: symbol mwd7bf31ba_b05c_4c45_bb2f_6a2468a2a507; initial 0; CHEBI:15996; UniProt P00533 EGFR; UniProt P01133 EGF; UniProt P01112 HRAS; UniProt P20936 RASA1
- pEGF-EGFR2-Ras-GAP-SHP2: symbol mwbf5cb039_b830_4282_aa22_a3dda6272ec1; initial 0; UniProt P00533 EGFR; UniProt P01133 EGF; UniProt Q15466 NR0B2; UniProt P01112 HRAS; UniProt P20936 RASA1
- Raf1: symbol mw66ac98c4_7e7b_4071_954d_43eb17584220; initial 0.5; UniProt P04049 RAF1
- Raf1-Ras-GTP: symbol mw83de7813_4941_45a6_a320_a551165bf22a; initial 0; CHEBI:15996; UniProt P01112 HRAS; UniProt P04049 RAF1
- Raf1active: symbol mwaff92910_ed3d_40b9_a29c_e4866167e828; initial 0; UniProt P04049 RAF1
- MEK: symbol mw0834731b_0477_4217_a53b_30cef851191b; initial 0.68; UniProt Q02750 MAP2K1
- Raf1active-MEK: symbol mw4628f984_eb87_4922_9760_4975095ce6eb; initial 0; UniProt P04049 RAF1; UniProt Q02750 MAP2K1
- pMEK: symbol mw9b25f809_18a1_4c14_8f4b_cf18e6d93c28; initial 0; UniProt Q02750 MAP2K1
- Raf1active-pMEK: symbol mw12ba4000_d452_420c_be63_96d2848aca32; initial 0; UniProt P04049 RAF1; UniProt Q02750 MAP2K1
- ppMEK: symbol mwf816df4c_4593_4d23_990f_0d7c15ddde5d; initial 0; UniProt Q02750 MAP2K1
- ERK: symbol mw7e23b961_186b_47a0_a8b5_5e9957766792; initial 0.4; UniProt P28482 MAPK1
- ppMEK-ERK: symbol mwcedf8ecd_67bd_4b91_aa04_d58782dec2a4; initial 0; UniProt Q02750 MAP2K1; UniProt P28482 MAPK1
- pERK: symbol mwcc894c94_0ddf_42cc_913e_cdcc4d471d94; initial 0; UniProt P28482 MAPK1
- ppMEK-pERK: symbol mw6cb74b27_ffef_49bb_8ffb_622d552caa9e; initial 0; UniProt Q02750 MAP2K1; UniProt P28482 MAPK1
- ppERK: symbol mwd784228d_0cb5_468a_ac70_02d8f04b3d9c; initial 0; UniProt P28482 MAPK1
- Pase: symbol mwbaaeb210_4806_4076_9d60_219f4ed945b6; initial 0.5; UniProt P28562 DUSP1
- Raf1active-Pase: symbol mw19a33ad5_5ba4_46c7_84eb_c1287f02bcd5; initial 0; UniProt P04049 RAF1; UniProt P28562 DUSP1
- Pase2: symbol mwf9e2a044_7774_400b_a74e_a111b4a21f30; initial 0.02; UniProt Q13115 DUSP4
- ppMEK-Pase2: symbol mwcb572fe2_c3ac_40e7_8141_da7d55fce18a; initial 0; UniProt Q02750 MAP2K1; UniProt Q13115 DUSP4
- pMEK-Pase2: symbol mwa0acc0ac_5fac_4a42_a3be_e36db44994b0; initial 0; UniProt Q02750 MAP2K1; UniProt P51452 DUSP3
- Pase3: symbol mwd087f76b_65dc_47f1_ba21_c43774457686; initial 0.002; UniProt Q16828 DUSP6
- pERK-Pase3: symbol mw35f5adaa_d1c0_433c_817d_76e317f4cb15; initial 0; UniProt P28482 MAPK1; UniProt Q16828 DUSP6
- ppERK-Pase3: symbol mwa7e3103a_6394_472c_b0f4_8ed527f68604; initial 0; UniProt P28482 MAPK1; UniProt Q16828 DUSP6
- ppERK-pEGF-EGFR2-pShc-Grb2-SOS: symbol mw5babe3d5_a9af_4dfd_ac01_35474ef64af2; initial 0; UniProt P00533 EGFR; UniProt P01133 EGF; UniProt P98077 SHC2; UniProt P62993 GRB2; UniProt Q07889 SOS1; UniProt P28482 MAPK1
- pSOS: symbol mw31ac308f_da36_4f73_830f_67f3e5b945d9; initial 0; UniProt Q07889 SOS1
- ppERK-pEGF-EGFR2-Grb2-SOS: symbol mw31261227_9cd6_4059_a0bb_04dbf4888080; initial 0; UniProt P00533 EGFR; UniProt P01133 EGF; UniProt P62993 GRB2; UniProt Q07889 SOS1; UniProt P28482 MAPK1
- ProEGFR: symbol mw0a0ca6ba_cb28_44c7_a0c0_1593cb720966; initial 1; UniProt P00533 EGFR
- pEGF-EGFR2-pShc-Grb2-SOS-cbl-EPn: symbol mw06b8aada_c92a_48eb_8ee7_af3778cfe62f; initial 0; UniProt P00533 EGFR; UniProt P01133 EGF; UniProt P98077 SHC2; UniProt P62993 GRB2; UniProt Q07889 SOS1; UniProt Q9Y6I3 EPN1
- EPn: symbol mwb2366216_0b3c_4f28_8303_fec92c68dd57; initial 0.5; UniProt Q9Y6I3 EPN1
- pEGF-EGFR2-Grb2-SOS-cbl-EPn: symbol mw1d5948e7_5504_4224_9d71_227911b4f1ee; initial 0; UniProt P00533 EGFR; UniProt P01133 EGF; UniProt P62993 GRB2; UniProt Q07889 SOS1; UniProt Q9Y6I3 EPN1; UniProt P22681 CBL
- pEGF-EGFR2-cbl: symbol mwec1b368b_8f73_47eb_9636_9956389836eb; initial 0; UniProt P00533 EGFR; UniProt P01133 EGF; UniProt P22681 CBL
- pEGF-EGFR2-cbl-EPn: symbol mwa455ec7e_1a12_4659_95a2_a5695d09ca60; initial 0; UniProt P00533 EGFR; UniProt P01133 EGF; UniProt P22681 CBL; UniProt Q9Y6I3 EPN1
- PI3K: symbol mw2ba1db9a_4483_44fa_a3a2_b4a5ea66898c; initial 0.2; UniProt O00459 PIK3R2; UniProt Q8NEB9 PIK3C3
- pEGF-EGFR2-PI3K: symbol mw0dc4e5eb_4366_4799_bebc_cfcffe5c06f5; initial 0; UniProt P00533 EGFR; UniProt P01133 EGF; UniProt Q8NEB9 PIK3C3; UniProt O00459 PIK3R2
- pEGF-EGFR2-pPI3K: symbol mw1e591998_65c0_484e_8a3b_537a38d94de1; initial 0; UniProt P00533 EGFR; UniProt P01133 EGF; UniProt Q8NEB9 PIK3C3; UniProt O00459 PIK3R2
- pPI3K: symbol mw78e207c4_4faf_4b48_8e22_1ee666e9cc4c; initial 0; UniProt Q8NEB9 PIK3C3; UniProt O00459 PIK3R2
- TP4: symbol mwfc4a9c3d_3ebb_4033_8b7d_f4d7613d2078; initial 0.2; UniProt O15357 INPPL1
- TP4-pPI3K: symbol mwbd6bb050_89bd_41df_8cea_d2e1fb77bafe; initial 0; UniProt Q8NEB9 PIK3C3; UniProt O00459 PIK3R2; UniProt O15357 INPPL1
- TP4-PI3K: symbol mw7033dfd6_53c5_433b_a132_f8cb34dea20f; initial 0; UniProt Q8NEB9 PIK3C3; UniProt O00459 PIK3R2; UniProt O15357 INPPL1
- PIP2: symbol mwb561d9f3_a9ed_4bdb_8d40_87be5cc3237a; initial 0.5; PubChem 5497157
- pPI3K-PIP2: symbol mw014cc419_b720_4b90_9192_2ec6e706c87d; initial 0; UniProt Q8NEB9 PIK3C3; UniProt O00459 PIK3R2
- PIP3: symbol mwd7f41594_8377_4e2e_9528_45d5a82ffdb4; initial 0; PubChem 24755492
- Akt: symbol mwcef73e0e_d195_4077_ae71_723664ee1602; initial 0.1; UniProt P31751 AKT2
- Aktm: symbol mw62bf5275_ce02_4e86_b3b6_3f87a335e1de; initial 0; UniProt P31751 AKT2; CHEBI:33699
- PDK1: symbol mw6e01967b_3e2a_433d_bec6_9f9cf3ba243c; initial 0.1; UniProt O15530 PDPK1
- Aktm-PDK1: symbol mw6353aa36_d4a4_4254_8a1f_1f7f571d4233; initial 0; UniProt P31751 AKT2; UniProt O15530 PDPK1
- pAktm-PDK1: symbol mwc1935afc_56b1_4a87_923c_ae6d82455d80; initial 0; UniProt P31751 AKT2; UniProt O15530 PDPK1
- pAktm: symbol mw3d81860d_d786_4fcc_b8bb_64f1a2d7739d; initial 0; UniProt P31751 AKT2
- pAkt: symbol mw16796ffe_4764_4a9f_942e_149f42c1cd28; initial 0; UniProt P31751 AKT2
- pAkt-Takt: symbol mwa6e82fc9_a0ce_461c_93c8_17f3c807c1a1; initial 0; CHEBI:16541; UniProt P31751 AKT2
- Akt-Takt: symbol mw236a3250_4c96_4f6e_b94c_ab3d12852801; initial 0; CHEBI:16541; UniProt P31751 AKT2
- Takt: symbol mw11a8b702_b8ac_4513_b4aa_063e51089812; initial 0.1; CHEBI:16541
- pAktm-Takt: symbol mw1a0cb97a_b657_430b_963c_92217f643081; initial 0; CHEBI:16541; UniProt P31751 AKT2
- Aktm-Takt: symbol mw9b937ca3_0d82_46d5_8f5a_0f9701002797; initial 0; CHEBI:16541; UniProt P31751 AKT2
- pAktm-PDK1-Takt: symbol mw57a44eb0_ace7_4294_905a_219e87d3c281; initial 0; CHEBI:16541; UniProt P31751 AKT2; UniProt O15530 PDPK1
- Aktm-PDK1-Takt: symbol mwd746a5d5_5e65_4a4c_9f84_0e4a3cb7d2fc; initial 0; CHEBI:16541; UniProt P31751 AKT2; UniProt O15530 PDPK1
- pAkt_total: symbol mwa6994523_5d45_4000_af0c_3e94073bf183; initial 0; UniProt P31751 AKT2
- pRaf1active: symbol mwdf92bdc0_f426_45b0_9ad0_876521f41312; initial 0; UniProt P04049 RAF1
- STAT3c: symbol mw13abe2a6_9905_40e5_8c23_3fc8834b572a; initial 1; UniProt P40763 STAT3
- pEGF-EGFR2-STAT3c: symbol mw2fd710a6_7fe2_4484_bca6_59c187bade8b; initial 0; UniProt P00533 EGFR; UniProt P01133 EGF; UniProt P40763 STAT3
- pSTAT3c: symbol mwb6a9aa2c_62e7_410f_9c33_dbe36dfcc4af; initial 0; UniProt P40763 STAT3
- pEGF-EGFR2-pSTAT3c: symbol mw341082a0_8017_4cc7_9d00_b1211a196072; initial 0; UniProt P00533 EGFR; UniProt P40763 STAT3; UniProt P01133 EGF
- PP1: symbol mwcea1f1c1_2f85_4af1_98ea_ef14cf580c09; initial 0.5; UniProt P60484 PTEN
- pSTAT3c-PP1: symbol mwdc34472c_a6f9_4002_951d_e0e8da64eb42; initial 0; UniProt P40763 STAT3; UniProt P60484 PTEN
- pSTAT3c-pSTAT3c-PP1: symbol mw472d5cb9_120e_4f60_bbae_1ae2552837dd; initial 0; UniProt P40763 STAT3; UniProt P60484 PTEN
- pSTAT3c-pSTAT3c: symbol mw4f575c55_7dff_45d7_94ad_cda9621d5b63; initial 0; UniProt P40763 STAT3
- STAT3c-pSTAT3c: symbol mwd2c465fb_eea7_499a_8ea4_f318a64cb9ee; initial 0; UniProt P40763 STAT3
- pSTAT3n-pSTAT3n: symbol mw4110f531_7513_4786_8896_7c9d969ff558; initial 0; UniProt P40763 STAT3
- pSTAT3n: symbol mwe3fd7f65_b0d1_44d9_b6f3_d2f7d332f664; initial 0; UniProt P40763 STAT3
- PP2: symbol mw0e1be972_fded_4bff_a93d_091ec942485f; initial 0.6; UniProt O14781
- pSTAT3n-pSTAT3n-PP2: symbol mw0facb8f2_95cf_4ddf_a959_b24ba64f320b; initial 0; UniProt P40763 STAT3; UniProt O14781
- STAT3n-pSTAT3n: symbol mw9686f53e_d343_45fd_b441_9c992219546a; initial 0; UniProt P40763 STAT3
- STAT3n: symbol mw960bddeb_e567_46dd_b2f3_ed5e6a5c7972; initial 0; UniProt P40763 STAT3
- pSTAT3n-PP2: symbol mw8c85ff7f_6368_4b11_a2ed_ce83481b55e6; initial 0; UniProt P40763 STAT3; UniProt O14781
- pEGF-EGFR2-STAT3c-cbl: symbol mw548c81c2_c626_4df8_9177_a1a6fc3d4ce8; initial 0; UniProt P00533 EGFR; UniProt P01133 EGF; UniProt P40763 STAT3; UniProt P22681 CBL
- pEGF-EGFR2-STAT3c-cbl-EPn: symbol mw142e6dc4_ec15_459d_a184_6b20be04f08d; initial 0; UniProt P01133 EGF; UniProt P00533 EGFR; UniProt P40763 STAT3; UniProt P22681 CBL; UniProt Q9Y6I3 EPN1
- pEGF-EGFR2-PI3K-cbl: symbol mw2c47ae3f_06d9_40ec_a252_535db0ae5caa; initial 0; UniProt P01133 EGF; UniProt P00533 EGFR; UniProt Q8NEB9 PIK3C3; UniProt O00459 PIK3R2; UniProt P22681 CBL
- pEGF-EGFR2-PI3K-cbl-EPn: symbol mwd32d108b_49c2_4df2_9b67_d6c6b84f54b9; initial 0; UniProt P01133 EGF; UniProt P00533 EGFR; UniProt Q8NEB9 PIK3C3; UniProt O00459 PIK3R2; UniProt Q9Y6I3 EPN1; UniProt P22681 CBL

Reactions
1. r1: EGF + EGFR <=> EGF-EGFR
   modifiers: EGF, EGFR, EGF-EGFR
   rate = mw575f7f49_3663_47f1_b492_5b92c1c4345d * mwe2fff28d_182c_4a1c_9882_f17774c0958a * mw93907b2d_53db_4080_9e3f_3eb304441ab9 - mw53c64fd3_9a1c_4947_a734_74a73554964c * mw7eacabf9_d68c_491a_aba2_ec0809a8ecc8
   with mw575f7f49_3663_47f1_b492_5b92c1c4345d (k1) = 100, mw53c64fd3_9a1c_4947_a734_74a73554964c (k1r) = 0.0038
2. r2: EGF-EGFR + EGF-EGFR <=> EGF-EGFR2
   modifiers: EGF-EGFR, EGF-EGFR2
   rate = mw8cfaf07f_dabe_45de_93cc_ef2c7fd31104 * mw7eacabf9_d68c_491a_aba2_ec0809a8ecc8 * mw7eacabf9_d68c_491a_aba2_ec0809a8ecc8 - mwab52aceb_4b19_4317_b2da_97ccbb973dab * mwa8f2e7b2_0927_4ab4_a817_dddc43bb4fa3
   with mw8cfaf07f_dabe_45de_93cc_ef2c7fd31104 (k2) = 10, mwab52aceb_4b19_4317_b2da_97ccbb973dab (k2r) = 0.02
3. r3: EGF-EGFR2 => pEGF-EGFR2
   modifier: EGF-EGFR2
   rate = mw6b97a1ec_2cba_4bce_96f7_ec1d0fa2d16c * mwa8f2e7b2_0927_4ab4_a817_dddc43bb4fa3
   with mw6b97a1ec_2cba_4bce_96f7_ec1d0fa2d16c (k3) = 2.014
4. r8: pEGF-EGFR2 + Shc <=> pEGF-EGFR2-Shc
   modifiers: pEGF-EGFR2, Shc, pEGF-EGFR2-Shc
   rate = mwf1697f55_a3f4_4fb6_ae1d_f96f09ad1daa * mwbfcf6773_1915_432c_b1d2_1f246094cc74 * mw3c2e1b43_29ca_491a_93e9_c723a993d6fb - mw880a5942_7549_4466_bd19_0e1768a3a533 * mw5198d3c2_879c_4f0d_b4f8_cd40efe0b1cf
   with mwf1697f55_a3f4_4fb6_ae1d_f96f09ad1daa (k8) = 90, mw880a5942_7549_4466_bd19_0e1768a3a533 (k8r) = 0.6
5. r6: pEGF-EGFR2 + SHP <=> pEGF-EGFR2-SHP2
   modifiers: pEGF-EGFR2, SHP, pEGF-EGFR2-SHP2
   rate = mw7e889122_d26c_4d09_bae4_d313b992dc8e * mwbfcf6773_1915_432c_b1d2_1f246094cc74 * mwe57c3282_5935_405c_8c0b_7fadb7a5de17 - mwff6f49f7_268a_4f08_8d36_3ad8449d7472 * mw954e8fcb_ac0a_459d_8878_f19080208a17
   with mw7e889122_d26c_4d09_bae4_d313b992dc8e (k6) = 3.114, mwff6f49f7_268a_4f08_8d36_3ad8449d7472 (k6r) = 0.2
6. r9: pEGF-EGFR2-Shc => pEGF-EGFR2-pShc
   modifier: pEGF-EGFR2-Shc
   rate = mwe645e76e_bb00_4c22_b25e_a2e77a6aada2 * mw5198d3c2_879c_4f0d_b4f8_cd40efe0b1cf
   with mwe645e76e_bb00_4c22_b25e_a2e77a6aada2 (k9) = 0.5838
7. r7: pEGF-EGFR2-SHP2 => EGF-EGFR2 + SHP
   modifier: pEGF-EGFR2-SHP2
   rate = mwb0744746_88a2_488e_a483_266747a044c6 * mw954e8fcb_ac0a_459d_8878_f19080208a17
   with mwb0744746_88a2_488e_a483_266747a044c6 (k7) = 0.2661
8. r10: pEGF-EGFR2-pShc <=> pEGF-EGFR2 + pShc
   modifiers: pEGF-EGFR2-pShc, pEGF-EGFR2, pShc
   rate = mw9e24066c_51a5_4c7a_af7c_4656155a4eb0 * mwa98802cb_c977_4fe0_9e67_5000904c2c36 - mwab1ef4d4_2acc_4fa2_b07c_fac51fb7bfaf * mwbfcf6773_1915_432c_b1d2_1f246094cc74 * mwa0349407_8187_48fc_9e94_5698ccc4e06d
   with mw9e24066c_51a5_4c7a_af7c_4656155a4eb0 (k10) = 4.481, mwab1ef4d4_2acc_4fa2_b07c_fac51fb7bfaf (k10r) = 0.3
9. r11: pShc + SHP <=> pShc-SHP2
   modifiers: pShc, SHP, pShc-SHP2
   rate = mwc4824ff0_2b51_4d66_ad48_1145f670a6e1 * mwa0349407_8187_48fc_9e94_5698ccc4e06d * mwe57c3282_5935_405c_8c0b_7fadb7a5de17 - mw0f1d282f_1c6b_455c_8254_3760632c6ecc * mwf9999977_6f0e_4e35_9b73_75587f3448e9
   with mwc4824ff0_2b51_4d66_ad48_1145f670a6e1 (k11) = 3.114, mw0f1d282f_1c6b_455c_8254_3760632c6ecc (k11r) = 0.2
10. r12: pShc-SHP2 => Shc + SHP
   modifier: pShc-SHP2
   rate = mw0aa92e25_f9aa_461e_92b8_23b1b5b3ab92 * mwf9999977_6f0e_4e35_9b73_75587f3448e9
   with mw0aa92e25_f9aa_461e_92b8_23b1b5b3ab92 (k12) = 0.2661
11. r13: pShc => Shc
   modifier: pShc
   rate = mw2a4ed8a2_fce4_44a4_adb9_edc24a06b4e1 * mwa0349407_8187_48fc_9e94_5698ccc4e06d
   with mw2a4ed8a2_fce4_44a4_adb9_edc24a06b4e1 (k13) = 0.005
12. r18: pEGF-EGFR2-pShc + Grb2 <=> pEGF-EGFR2-pShc-Grb2
   modifiers: pEGF-EGFR2-pShc, Grb2, pEGF-EGFR2-pShc-Grb2
   rate = mwe879a9ac_4b8d_4c9a_a157_a3751761cf63 * mwa98802cb_c977_4fe0_9e67_5000904c2c36 * mwf430a579_ecbf_48ba_80c2_06e455808f2a - mwa18578d7_236f_4939_baca_52259e38fe15 * mw504578d8_96c3_471f_8a7e_8c14e7535d3d
   with mwe879a9ac_4b8d_4c9a_a157_a3751761cf63 (k18) = 3, mwa18578d7_236f_4939_baca_52259e38fe15 (kr18) = 0.1
13. r19: pEGF-EGFR2-pShc-Grb2 + SHP <=> pEGF-EGFR2-pShc-Grb2-SHP2
   modifiers: pEGF-EGFR2-pShc-Grb2, SHP, pEGF-EGFR2-pShc-Grb2-SHP2
   rate = mw289fed85_e6ee_43e6_a69f_77b5f487a452 * mw504578d8_96c3_471f_8a7e_8c14e7535d3d * mwe57c3282_5935_405c_8c0b_7fadb7a5de17 - mw8768b5c7_b227_4825_aa55_a525b0d915c2 * mw45ab688a_6467_4a3e_a779_2118fa84d69e
   with mw289fed85_e6ee_43e6_a69f_77b5f487a452 (k19) = 10, mw8768b5c7_b227_4825_aa55_a525b0d915c2 (kr19) = 1
14. r20: pEGF-EGFR2-pShc-Grb2-SHP2 => EGF-EGFR2 + pShc + Grb2 + SHP
   modifier: pEGF-EGFR2-pShc-Grb2-SHP2
   rate = mwd12a67b3_6d98_40e9_a54b_282a577498eb * mw45ab688a_6467_4a3e_a779_2118fa84d69e
   with mwd12a67b3_6d98_40e9_a54b_282a577498eb (k20) = 2.661
15. r23: pEGF-EGFR2-pShc-Grb2 + SOS <=> pEGF-EGFR2-pShc-Grb2-SOS
   modifiers: pEGF-EGFR2-pShc-Grb2, SOS, pEGF-EGFR2-pShc-Grb2-SOS
   rate = mw6ac313e2_e8a9_42a9_b13a_27e55c1012a2 * mw504578d8_96c3_471f_8a7e_8c14e7535d3d * mw9dcaa655_a755_426e_a3fa_1ad7c3c45575 - mw93f832d7_eefb_43dd_853c_a0d7a76023cf * mwfbda4e09_0cbb_49bc_ae69_f88b7a79ed21
   with mw6ac313e2_e8a9_42a9_b13a_27e55c1012a2 (k23) = 10, mw93f832d7_eefb_43dd_853c_a0d7a76023cf (kr23) = 0.0214
16. r26: Grb2 + SOS <=> Grb2-SOS
   modifiers: Grb2, SOS, Grb2-SOS
   rate = mwbb727dc5_30e8_45f4_9d15_3b34be5c1e93 * mwf430a579_ecbf_48ba_80c2_06e455808f2a * mw9dcaa655_a755_426e_a3fa_1ad7c3c45575 - mw7ae1ee96_563e_4684_bc9a_8f4ef373620e * mw1093b3af_1864_4ba3_a541_6009a9921282
   with mwbb727dc5_30e8_45f4_9d15_3b34be5c1e93 (k26) = 0.1, mw7ae1ee96_563e_4684_bc9a_8f4ef373620e (kr26) = 0.0015
17. r27: pEGF-EGFR2-pShc + Grb2-SOS <=> pEGF-EGFR2-pShc-Grb2-SOS
   modifiers: pEGF-EGFR2-pShc, Grb2-SOS, pEGF-EGFR2-pShc-Grb2-SOS
   rate = mwbc5340b6_06b7_4081_bd0c_e7a397f06a92 * mwa98802cb_c977_4fe0_9e67_5000904c2c36 * mw1093b3af_1864_4ba3_a541_6009a9921282 - mw0df80c0e_c32b_4f90_99bd_e8f90e4c8109 * mwfbda4e09_0cbb_49bc_ae69_f88b7a79ed21
   with mwbc5340b6_06b7_4081_bd0c_e7a397f06a92 (k27) = 10, mw0df80c0e_c32b_4f90_99bd_e8f90e4c8109 (kr27) = 0.045
18. r28: pEGF-EGFR2 + Grb2 <=> pEGF-EGFR2-Grb2
   modifiers: pEGF-EGFR2, Grb2, pEGF-EGFR2-Grb2
   rate = mwc585e0e4_b7e7_4290_8a6d_10fcd9759a2d * mwbfcf6773_1915_432c_b1d2_1f246094cc74 * mwf430a579_ecbf_48ba_80c2_06e455808f2a - mwf44d37d0_fe7f_4e47_bf10_1e734fbc3391 * mwd9462e5b_a272_4b66_ab66_fde9266b1a43
   with mwc585e0e4_b7e7_4290_8a6d_10fcd9759a2d (k28) = 3, mwf44d37d0_fe7f_4e47_bf10_1e734fbc3391 (kr28) = 0.05
19. r29: pEGF-EGFR2-Grb2 + SHP <=> pEGF-EGFR2-Grb2-SHP2
   modifiers: pEGF-EGFR2-Grb2, SHP, pEGF-EGFR2-Grb2-SHP2
   rate = mw3d564c3c_aa54_4c16_90be_662cfcbf8bc8 * mwd9462e5b_a272_4b66_ab66_fde9266b1a43 * mwe57c3282_5935_405c_8c0b_7fadb7a5de17 - mw371642bb_3836_4ded_93a5_68fa9b464896 * mw925b938a_fe73_4664_ba6f_e72e57780891
   with mw3d564c3c_aa54_4c16_90be_662cfcbf8bc8 (k29) = 10, mw371642bb_3836_4ded_93a5_68fa9b464896 (kr29) = 1
20. r30: pEGF-EGFR2-Grb2-SHP2 => EGF-EGFR2 + Grb2 + SHP
   modifier: pEGF-EGFR2-Grb2-SHP2
   rate = mw736e4a7b_4a25_4d32_b96b_b088e3bd41e7 * mw925b938a_fe73_4664_ba6f_e72e57780891
   with mw736e4a7b_4a25_4d32_b96b_b088e3bd41e7 (k30) = 2.661
21. r31: pEGF-EGFR2-Grb2 + SOS <=> pEGF-EGFR2-Grb2-SOS
   modifiers: pEGF-EGFR2-Grb2, SOS, pEGF-EGFR2-Grb2-SOS
   rate = mw084cd67b_f328_48a7_8e16_1d6256c8c137 * mwd9462e5b_a272_4b66_ab66_fde9266b1a43 * mw9dcaa655_a755_426e_a3fa_1ad7c3c45575 - mw43f177dc_f522_4dd1_b8e5_21b2b8fdfdba * mwf8cc7834_bf4f_4ccd_8235_d0890badf0f6
   with mw084cd67b_f328_48a7_8e16_1d6256c8c137 (k31) = 10, mw43f177dc_f522_4dd1_b8e5_21b2b8fdfdba (kr31) = 0.06
22. r32: pEGF-EGFR2 + Grb2-SOS <=> pEGF-EGFR2-Grb2-SOS
   modifiers: pEGF-EGFR2, Grb2-SOS, pEGF-EGFR2-Grb2-SOS
   rate = mwfa6a58ab_0ca5_4c05_92b0_870593ac135d * mwbfcf6773_1915_432c_b1d2_1f246094cc74 * mw1093b3af_1864_4ba3_a541_6009a9921282 - mwb9547c37_09b7_4258_95ab_8039d4088298 * mwf8cc7834_bf4f_4ccd_8235_d0890badf0f6
   with mwfa6a58ab_0ca5_4c05_92b0_870593ac135d (k32) = 2.734, mwb9547c37_09b7_4258_95ab_8039d4088298 (kr32) = 0.025
23. r35: pEGF-EGFR2-pShc-Grb2-SOS + Ras-GDP <=> pEGF-EGFR2-pShc-Grb2-SOS-Ras-GDP
   modifiers: pEGF-EGFR2-pShc-Grb2-SOS, Ras-GDP, pEGF-EGFR2-pShc-Grb2-SOS-Ras-GDP
   rate = mw7e09242b_bd80_4af0_90c8_e0cddace89fe * mwfbda4e09_0cbb_49bc_ae69_f88b7a79ed21 * mw8f5a7b5c_ca4c_4a4c_85b1_e5d640c426bf - mw2dfc8a19_1792_4e12_af38_8bfbda31a577 * mwf40d6176_abfc_4a30_886f_83a19fcffc48
   with mw7e09242b_bd80_4af0_90c8_e0cddace89fe (k35) = 202.9, mw2dfc8a19_1792_4e12_af38_8bfbda31a577 (kr35) = 0.18
24. r39: Ras-GTP => Ras-GDP
   modifier: Ras-GTP
   rate = mw553c0b3c_af7f_4309_8c61_0f1e2c32347c * mwa54a9c38_c98b_45e5_8432_4119fb777e44
   with mw553c0b3c_af7f_4309_8c61_0f1e2c32347c (k39) = 0.000167
25. r36: pEGF-EGFR2-pShc-Grb2-SOS-Ras-GDP => pEGF-EGFR2-pShc-Grb2-SOS + Ras-GTP
   modifier: pEGF-EGFR2-pShc-Grb2-SOS-Ras-GDP
   rate = mwfc146e94_8070_4727_8416_fb55829068cb * mwf40d6176_abfc_4a30_886f_83a19fcffc48
   with mwfc146e94_8070_4727_8416_fb55829068cb (k36) = 0.1434
26. r38: pEGF-EGFR2-Grb2-SOS-Ras-GDP => pEGF-EGFR2-Grb2-SOS + Ras-GTP
   modifier: pEGF-EGFR2-Grb2-SOS-Ras-GDP
   rate = mw26688d02_8ab9_4123_89c4_022b981cb72c * mw28464aad_8013_4a23_ae09_a406954859a6
   with mw26688d02_8ab9_4123_89c4_022b981cb72c (k38) = 0.1434
27. r37: pEGF-EGFR2-Grb2-SOS + Ras-GDP <=> pEGF-EGFR2-Grb2-SOS-Ras-GDP
   modifiers: pEGF-EGFR2-Grb2-SOS, Ras-GDP, pEGF-EGFR2-Grb2-SOS-Ras-GDP
   rate = mw5639395a_a5cd_46dd_81b8_30fe72400a2e * mwf8cc7834_bf4f_4ccd_8235_d0890badf0f6 * mw8f5a7b5c_ca4c_4a4c_85b1_e5d640c426bf - mw9cc637fe_d9ca_47d2_a4dc_66009d458094 * mw28464aad_8013_4a23_ae09_a406954859a6
   with mw5639395a_a5cd_46dd_81b8_30fe72400a2e (k37) = 202.9, mw9cc637fe_d9ca_47d2_a4dc_66009d458094 (kr37) = 0.18
28. r40: Ras-GTP + Ras-GAP <=> Ras-GTP-Ras-GAP
   modifiers: Ras-GTP, Ras-GAP, Ras-GTP-Ras-GAP
   rate = mw19173345_925d_427b_8658_add0978e5931 * mwa54a9c38_c98b_45e5_8432_4119fb777e44 * mw7cff9a0e_094d_498e_bf7f_7b162c61d63a - mw9f6790d7_19ce_41d9_b4de_a1658c047501 * mwdf82303e_323f_4c51_a858_56a59233cd98
   with mw19173345_925d_427b_8658_add0978e5931 (k40) = 2.854, mw9f6790d7_19ce_41d9_b4de_a1658c047501 (kr40) = 0.96
29. r41: Ras-GTP-Ras-GAP => Ras-GDP + Ras-GAP
   modifier: Ras-GTP-Ras-GAP
   rate = mw23e16d40_acbb_4658_a336_be5d0b0dd86a * mwdf82303e_323f_4c51_a858_56a59233cd98
   with mw23e16d40_acbb_4658_a336_be5d0b0dd86a (k41) = 7.76
30. r42: pEGF-EGFR2 + Ras-GAP <=> pEGF-EGFR2-Ras-GAP
   modifiers: pEGF-EGFR2, Ras-GAP, pEGF-EGFR2-Ras-GAP
   rate = mw10c97b8e_72aa_4f56_b3b9_c94baad7e213 * mwbfcf6773_1915_432c_b1d2_1f246094cc74 * mw7cff9a0e_094d_498e_bf7f_7b162c61d63a - mw0b6eb5f7_b133_4b3d_bf15_9fd6c2e9332d * mwd39388fd_4f85_4d1c_b2a3_37857c595a2d
   with mw10c97b8e_72aa_4f56_b3b9_c94baad7e213 (k42) = 0.1, mw0b6eb5f7_b133_4b3d_bf15_9fd6c2e9332d (kr42) = 0.01
31. r43: pEGF-EGFR2-Ras-GAP + Ras-GTP <=> pEGF-EGFR2-Ras-GAP-Ras-GTP
   modifiers: pEGF-EGFR2-Ras-GAP, Ras-GTP, pEGF-EGFR2-Ras-GAP-Ras-GTP
   rate = mwe483687f_b591_4c42_9abc_7ea9f47470bf * mwd39388fd_4f85_4d1c_b2a3_37857c595a2d * mwa54a9c38_c98b_45e5_8432_4119fb777e44 - mwcf964aba_9db6_46c5_b687_beafc5d89169 * mwd7bf31ba_b05c_4c45_bb2f_6a2468a2a507
   with mwe483687f_b591_4c42_9abc_7ea9f47470bf (k43) = 2.845, mwcf964aba_9db6_46c5_b687_beafc5d89169 (kr43) = 0.96
32. r44: pEGF-EGFR2-Ras-GAP-Ras-GTP => pEGF-EGFR2-Ras-GAP + Ras-GDP
   modifier: pEGF-EGFR2-Ras-GAP-Ras-GTP
   rate = mwb881f20a_cf8a_493a_aa84_59ee90f26dd9 * mwd7bf31ba_b05c_4c45_bb2f_6a2468a2a507
   with mwb881f20a_cf8a_493a_aa84_59ee90f26dd9 (k44) = 7.76
33. r45: pEGF-EGFR2-Ras-GAP + SHP <=> pEGF-EGFR2-Ras-GAP-SHP2
   modifiers: pEGF-EGFR2-Ras-GAP, SHP, pEGF-EGFR2-Ras-GAP-SHP2
   rate = mwb4c6ed27_c7ec_438f_bafd_4a09a9f356f1 * mwd39388fd_4f85_4d1c_b2a3_37857c595a2d * mwe57c3282_5935_405c_8c0b_7fadb7a5de17 - mwba77a9ba_078d_4ec6_a8b8_d7042a2cefe7 * mwbf5cb039_b830_4282_aa22_a3dda6272ec1
   with mwb4c6ed27_c7ec_438f_bafd_4a09a9f356f1 (k45) = 3.114, mwba77a9ba_078d_4ec6_a8b8_d7042a2cefe7 (kr45) = 0.2
34. r46: pEGF-EGFR2-Ras-GAP-SHP2 => EGF-EGFR2 + Ras-GAP + SHP
   modifier: pEGF-EGFR2-Ras-GAP-SHP2
   rate = mwe1743f7b_ca2c_47d4_91d7_aed2748d98c5 * mwbf5cb039_b830_4282_aa22_a3dda6272ec1
   with mwe1743f7b_ca2c_47d4_91d7_aed2748d98c5 (k46) = 2.661
35. r47: Raf1 + Ras-GTP <=> Raf1-Ras-GTP
   modifiers: Raf1, Ras-GTP, Raf1-Ras-GTP
   rate = mw9f1dbbe6_8aa3_4180_bcea_04343649d7ba * mw66ac98c4_7e7b_4071_954d_43eb17584220 * mwa54a9c38_c98b_45e5_8432_4119fb777e44 - mwdf20ff60_f0b7_4c2a_b393_586ec1337e67 * mw83de7813_4941_45a6_a320_a551165bf22a
   with mw9f1dbbe6_8aa3_4180_bcea_04343649d7ba (k47) = 1.75, mwdf20ff60_f0b7_4c2a_b393_586ec1337e67 (kr47) = 0.05
36. r48: Raf1-Ras-GTP => Raf1active + Ras-GTP
   modifier: Raf1-Ras-GTP
   rate = mw91f2ca92_9556_4fb8_ae12_0b72f3e3f261 * mw83de7813_4941_45a6_a320_a551165bf22a
   with mw91f2ca92_9556_4fb8_ae12_0b72f3e3f261 (k48) = 0.7624
37. r49: Raf1active + MEK <=> Raf1active-MEK
   modifiers: Raf1active, MEK, Raf1active-MEK
   rate = mw77c60377_28ae_4aad_b911_5768fc8b824f * mwaff92910_ed3d_40b9_a29c_e4866167e828 * mw0834731b_0477_4217_a53b_30cef851191b - mw2eed2db0_ba78_435b_b2c8_ee91efdba1b4 * mw4628f984_eb87_4922_9760_4975095ce6eb
   with mw77c60377_28ae_4aad_b911_5768fc8b824f (k49) = 4, mw2eed2db0_ba78_435b_b2c8_ee91efdba1b4 (kr49) = 0.01833
38. r50: Raf1active-MEK => Raf1active + pMEK
   modifier: Raf1active-MEK
   rate = mw7e974605_8d9c_4250_8f69_072aab1f24f7 * mw4628f984_eb87_4922_9760_4975095ce6eb
   with mw7e974605_8d9c_4250_8f69_072aab1f24f7 (k50) = 3.5
39. r51: Raf1active + pMEK <=> Raf1active-pMEK
   modifiers: Raf1active, pMEK, Raf1active-pMEK
   rate = mw11cdaca9_941c_4a59_ba2a_3bfeafb65aeb * mwaff92910_ed3d_40b9_a29c_e4866167e828 * mw9b25f809_18a1_4c14_8f4b_cf18e6d93c28 - mw58c37b3e_91e7_445e_846e_77cd0b2320af * mw12ba4000_d452_420c_be63_96d2848aca32
   with mw11cdaca9_941c_4a59_ba2a_3bfeafb65aeb (k51) = 4, mw58c37b3e_91e7_445e_846e_77cd0b2320af (kr51) = 0.01833